# MATN2
Organism: Homo sapiens

Complexes listed under this subunit:
1. Matrilin-2 complex: MATN2 x4 [ComplexPortal; PMID 10367731, 10224097, 14755292, 29310791, 15075323]